EC 3.5.1.135: N(4)-acetylcytidine amidohydrolase

Class: Hydrolases (EC 3.-.-.-) > Acting on carbon-nitrogen bonds, other than peptide bonds (EC 3.5.-.-) > In linear amides (EC 3.5.1.-)
Reaction catalysed:
- N(4)-acetylcytidine + H2O = cytidine + acetate + H(+)
Rhea reactions: N(4)-acetylcytidine + H2O = cytidine + acetate + H(+) (RHEA:62932); N(4)-acetyl-2'-deoxycytidine + H2O = 2'-deoxycytidine + acetate + H(+) (RHEA:62936); N(4)-acetylcytosine + H2O = cytosine + acetate + H(+) (RHEA:62940)
Comments:
- The enzyme from the bacterium Escherichia coli is one of the smallest known monomeric amidohydrolases (103-amino acids).
- The enzyme is active toward a wide range of N(4)-acylcytosines/cytidines, but is by far most active against N(4)-acetylcytidine.

Swiss-Prot proteins (80 in 80 organisms):
- Citrobacter koseri (strain ATCC BAA-895 / CDC 4225-83 / SGSC4696): CKO_04263 (A8APA8)
- Cronobacter sakazakii (strain ATCC BAA-894) (Enterobacter sakazakii): ESA_00431 (A7MR71)
- Edwardsiella ictaluri (strain 93-146): NT01EI_1867 (C5BGW5)
- Escherichia coli (strain 55989 / EAEC): yqfB (B7LF85)
- Escherichia coli (strain ATCC 8739 / DSM 1576 / NBRC 3972 / NCIMB 8545 / WDCM 00012 / Crooks): yqfB (B1ITA2)
- Escherichia coli (strain K12 / DH10B): yqfB (B1XEI7)
- Escherichia coli (strain K12 / MC4100 / BW2952): yqfB (C5A0H2)
- Escherichia coli (strain K12): yqfB (P67603)
- Escherichia coli (strain SE11): yqfB (B6I733)
- Escherichia coli (strain SMS-3-5 / SECEC): yqfB (B1LDA1)
- Escherichia coli (strain UTI89 / UPEC): yqfB (Q1R7D0)
- Escherichia coli O127:H6 (strain E2348/69 / EPEC): yqfB (B7UHU9)
- Escherichia coli O139:H28 (strain E24377A / ETEC): yqfB (A7ZR09)
- Escherichia coli O157:H7: yqfB (P67604)
- Escherichia coli O157:H7 (strain EC4115 / EHEC): yqfB (B5YQ93)
- Escherichia coli O17:K52:H18 (strain UMN026 / ExPEC): yqfB (B7N7E4)
- Escherichia coli O1:K1 / APEC: yqfB (A1AF90)
- Escherichia coli O45:K1 (strain S88 / ExPEC): yqfB (B7MM87)
- Escherichia coli O6:H1 (strain CFT073 / ATCC 700928 / UPEC): yqfB (Q8FE69)
- Escherichia coli O6:K15:H31 (strain 536 / UPEC): yqfB (Q0TDV1)
- Escherichia coli O7:K1 (strain IAI39 / ExPEC): yqfB (B7NHW2)
- Escherichia coli O8 (strain IAI1): yqfB (B7LYG4)
- Escherichia coli O81 (strain ED1a): yqfB (B7MZJ8)
- Escherichia coli O9:H4 (strain HS): yqfB (A8A441)
- Escherichia fergusonii (strain ATCC 35469 / DSM 13698 / CCUG 18766 / IAM 14443 / JCM 21226 / LMG 7866 / NBRC 102419 / NCTC 12128 / CDC 0568-73): yqfB (B7LPB4)
- Haemophilus influenzae (strain 86-028NP): NTHI1757 (Q4QKA6)
- Haemophilus influenzae (strain ATCC 51907 / DSM 11121 / KW20 / Rd): HI_1394 (P44172)
- Haemophilus influenzae (strain PittEE): CGSHiEE_04535 (A5UC01)
- Klebsiella pneumoniae subsp. pneumoniae (strain ATCC 700721 / MGH 78578): KPN78578_32640 (A6TDQ4)
- Klebsiella variicola (strain 342) (Klebsiella pneumoniae): KPK_0770 (B5XUE4)
- Moritella marina (Vibrio marinus): Q9RA13
- Pasteurella multocida (strain Pm70): PM1447 (Q9CL02)
- Salmonella agona (strain SL483): yqfB (B5F5H4)
- Salmonella arizonae (strain ATCC BAA-731 / CDC346-86 / RSK2980): yqfB (A9MRH4)
- Salmonella choleraesuis (strain SC-B67): yqfB (Q57K65)
- Salmonella dublin (strain CT_02021853): yqfB (B5FUG3)
- Salmonella enteritidis PT4 (strain P125109): yqfB (B5QXH7)
- Salmonella gallinarum (strain 287/91 / NCTC 13346): yqfB (B5RE11)
- Salmonella heidelberg (strain SL476): yqfB (B4TGX0)
- Salmonella newport (strain SL254): yqfB (B4T545)
- Salmonella paratyphi A (strain AKU_12601): yqfB (B5BFL5)
- Salmonella paratyphi A (strain ATCC 9150 / SARB42): yqfB (Q5PJF2)
- Salmonella paratyphi B (strain ATCC BAA-1250 / SPB7): yqfB (A9N3M7)
- Salmonella paratyphi C (strain RKS4594): yqfB (C0PY23)
- Salmonella schwarzengrund (strain CVM19633): yqfB (B4TUR7)
- Salmonella typhi: yqfB (Q8Z3X3)
- Salmonella typhimurium (strain LT2 / SGSC1412 / ATCC 700720): yqfB (Q8ZM79)
- Serratia proteamaculans (strain 568): Spro_2802 (A8GFL3)
- Shewanella baltica (strain OS155 / ATCC BAA-1091): Sbal_2524 (A3D5K4)
- Shewanella baltica (strain OS185): Shew185_2517 (A6WPB5)
- Shewanella baltica (strain OS195): Sbal195_2637 (A9L543)
- Shewanella baltica (strain OS223): Sbal223_1827 (B8E759)
- Shewanella oneidensis (strain ATCC 700550 / JCM 31522 / CIP 106686 / LMG 19005 / NCIMB 14063 / MR-1): SO_1922 (Q8EFP8)
- Shewanella putrefaciens (strain CN-32 / ATCC BAA-453): Sputcn32_2278 (A4Y7R6)
- Shewanella sp. (strain ANA-3): Shewana3_1701 (A0KVW5)
- Shewanella sp. (strain MR-4): Shewmr4_1625 (Q0HJR6)
- Shewanella sp. (strain MR-7): Shewmr7_1700 (Q0HW12)
- Shewanella sp. (strain W3-18-1): Sputw3181_1730 (A1RIS2)
- Shigella boydii serotype 18 (strain CDC 3083-94 / BS512): yqfB (B2U0R7)
- Shigella boydii serotype 4 (strain Sb227): yqfB (Q31WG2)
- Shigella dysenteriae serotype 1 (strain Sd197): yqfB (Q32BW4)
- Shigella sonnei (strain Ss046): yqfB (Q3YXX0)
- Vibrio atlanticus (strain LGP32) (Vibrio splendidus (strain Mel32)): VS_1232 (B7VN21)
- Vibrio campbellii (strain ATCC BAA-1116): VIBHAR_05196 (A7N681)
- Vibrio cholerae serotype O1 (strain ATCC 39315 / El Tor Inaba N16961): VC_1576 (Q9KRR0)
- Vibrio cholerae serotype O1 (strain ATCC 39541 / Classical Ogawa 395 / O395): VC0395_A1180 (A5F7V7)
- Vibrio cholerae serotype O1 (strain M66-2): VCM66_1516 (C3LMQ4)
- Vibrio parahaemolyticus serotype O3:K6 (strain RIMD 2210633): VPA1414 (Q87GA3)
- Vibrio vulnificus (strain CMCP6): VV2_0047 (Q8D7V1)
- Vibrio vulnificus (strain YJ016): VVA0554 (Q7MEW6)
- Yersinia enterocolitica serotype O:8 / biotype 1B (strain NCTC 13174 / 8081): YE1787 (A1JLM9)
- Yersinia pestis: YPO1778 (Q8ZFD6)
- Yersinia pestis (strain Pestoides F): YPDSF_1345 (A4TKC4)
- Yersinia pestis bv. Antiqua (strain Angola): YpAngola_A1631 (A9R5W6)
- Yersinia pestis bv. Antiqua (strain Antiqua): YPA_1150 (Q1C8V5)
- Yersinia pestis bv. Antiqua (strain Nepal516): YPN_2345 (Q1CH57)
- Yersinia pseudotuberculosis serotype I (strain IP32953): YPTB1654 (Q66BW2)
- Yersinia pseudotuberculosis serotype IB (strain PB1/+): YPTS_1778 (B2K0H6)
- Yersinia pseudotuberculosis serotype O:1b (strain IP 31758): YpsIP31758_2348 (A7FJ89)
- Yersinia pseudotuberculosis serotype O:3 (strain YPIII): YPK_2444 (B1JP35)
